Organism: Homo sapiens
Source: miRTarBase (part 2 of 2)
Content: experimentally tested microRNA to target interactions; genes are those of the organism named

Weak evidence from HITS-CLIP, PMID 22473208, continued:
ATG14, ATG2A, ATG2B, ATL3, ATP2B1, ATP6V0E1, ATXN1, BAGE5, BLOC1S3, BMPR2, BNIP2, BTBD7, BTN3A1, BTN3A2, C2orf69, CAMK2N2, CAMTA1, CAPRIN2, CASP2, CCDC137, CCL1, CCP110, CCSER2, CD47, CEP57,
CEP97, CFL2, CHAF1A, CHD9, CHIC1, CHURC1, CIT, CMPK1, CMTR2, CPOX, CRK, CRTC3, CTSS, CYBRD1, CYLD, DDHD1, DDX5, DENND5B, DNAJC27, DNM1L, DORIP1, DUSP18, DYNC1LI2, E2F2, EEA1,
EEIG1, EIF4G2, EMSY, ENTPD7, ERAP1, ETF1, EZH1, FAF2, FAM117B, FBXL5, FBXO10, FBXO21, FBXO31, FBXO48, FCHO2, FEM1C, FEZ2, FMNL3, FOXJ3, FOXK2, FRMD6, FYCO1, GAB1, GABBR1, GABPB1,
GAK, GBF1, GBP3, GID4, GIGYF1, GLO1, GNAS, GNS, GOLGA1, GPAM, GRAMD1A, GRPEL2, HAUS8, HBP1, HCP5, HECA, HIF1AN, HYCC2, IER3, IFNAR1, INPP5F, IQSEC1, ITPKB, KIAA1191, KLHL15,
KLHL20, KLHL28, KPNA2, LAMC1, LAPTM4A, LASP1, LDLR, LIMA1, LPGAT1, LYSMD3, M6PR, MAK16, MAP3K14, MAP3K2, MAP3K3, MAPK1, MASTL, MCL1, MECP2, MED17, MICB, MIDEAS, MIDN, MIMS1, MINK1,
MKNK2, MKRN1, MLXIP, MSMO1, MTF1, MTMR3, N4BP1, NAA50, NABP1, NCAPD2, NCOA3, NFAT5, NFATC2IP, NHLRC3, NIPA1, NPAT, NR2C2, NRBP1, NSD2, NUP35, NUP98, OCRL, ORAI1, ORMDL3, OXR1,
PAFAH1B1, PARD6B, PCMTD1, PDZD11, PEAK1, PFKP, PGM2L1, PHF6, PHLPP2, PIGO, PIP4K2A, PIP4K2C, PKMYT1, PLAGL2, PLEKHO2, PLXNA1, PNPLA4, POFUT1, POLQ, POLR3G, PPP1R12B, PPP1R3B, PPP3R1, PPP6C, PRNP,
PRPF4, PRR14L, PTGER4, PTGES3, PTPN4, PURB, RAB11FIP1, RAB12, RAB22A, RAB30, RAB5B, RABEP1, RAN, RAPGEF4, RBBP7, REEP3, REEP5, REV1, RFXANK, RNF216, RPA2, RPL17, RRM2, RSRP1, RUNDC1,
SACK1D, SACS, SAMD9L, SAMTOR, SCAMP2, SCAMP5, SEC16A, SEC23A, SEMA4B, SENP1, SEPTIN2, SESN2, SGTB, SIKE1, SKI, SLAIN2, SLC16A9, SLC35F5, SLC4A7, SLK, SMAD5, SMAD6, SNTB2, SOD2, SPOPL,
SQSTM1, SRSF2, SSH2, SSX2IP, STK17B, STX6, SUCO, SUSD6, TADA2B, TANC1, TAX1BP1, TBC1D17, TENT5C, TET3, TGFBR2, TGOLN2, TLCD3A, TMBIM6, TMEM123, TMEM127, TMEM138, TMEM167A, TMEM267, TMEM64, TMEM67,
TMX3, TNFAIP1, TNFRSF21, TNKS2, TNRC6A, TOPORS, TPRG1L, TRAPPC10, TRAPPC14, TRIM32, TSG101, TWF1, TXLNA, TXNIP, U2SURP, UBC, UBE2Q2, UBFD1, UBR5, USP16, USP28, USP3, USP32, UXS1, VCPKMT,
VDAC1, VPS13C, VPS26A, VTI1A, WDR1, WDR37, WDR89, YOD1, ZBTB18, ZBTB33, ZBTB6, ZBTB7A, ZBTB9, ZNF12, ZNF280B, ZNF280C, ZNF597, ZNF770, ZNF800, ZNFX1, ZRANB1

Weak evidence from HITS-CLIP, PMID 22927820 (6):
- STAC2 (SH3 and cysteine rich domain 2)
- HAS2 (hyaluronan synthase 2)
- SLC35F6 (solute carrier family 35 member F6)
- MTMR9 (myotubularin related protein 9)
- CCDC30 (coiled-coil domain containing 30)
- ENTPD4 (ectonucleoside triphosphate diphosphohydrolase 4)

Weak evidence from HITS-CLIP, PMID 23313552 (114):
ESR2 IRAK4 ACOT9 LDHD MYO1F UBOX5 CPS1 THEM4 NUDT3 WWC1 DCTN5 TENT4B BKGD SLC7A11 RFK KLF10 CCL5 NUGGC ASB16 RNF19B FAAP24 KCND3 METTL8 RABGAP1L MYPN
C14orf119 DNAJB4 ZNF578 ORAI2 ZNF665 ISCA2 TSPAN6 RNF34 EIF2B2 HS3ST1 ZNF446 RTN2 KLHL27 KCNK6 H2BC11 SH3BP5 OCIAD1 QRFPR CAPZA2 MANEAL LRIF1 MSH3 GTF2IRD2 TRIOBP ZNF347
ABHD18 DRAXIN PRXL2A TLR7 CEP104 GDF5-AS1 SLC1A5 CPT1A BHMT2 RNF115 SANBR GTF2H3 F2RL1 ZYG11A ZNF174 TNIP3 DDI2 FOXRED2 ZMAT3 GTF2IRD2B TRAF3IP2 VPS53 SUGP1 PDHB CD28
GNB5 DNAL1 ANKS4B PARD3 ZNF426 RBM41 LGSN SLC25A33 GPRIN3 SF3B3 CCDC125 STX4 FKBP14 UBE2V2 MTRFR LINC00598 PTGIS SLC6A4 MYLK3 DNAJB13 ZBTB25 ABCG8 LY6G5B BCAS4 CCDC198
LRRD1 HOOK3 PDE4C MAN2B2 TMOD3 ZNF7 SERINC1 C1orf50 GEMIN8 CXorf38 SYNPO2L XTBD1 ATP1B3 RPL14

Weak evidence from HITS-CLIP, PMID 23706177 (6):
WDR73, RMND1, RAB42, ZNF785, ABI2, N4BP2L2

Weak evidence from HITS-CLIP, PMID 23824327 (34):
APOH ATAT1 BRI3BP C15orf40 CBX5 CBX8 CDIN1 CYB5A DEGS1 DHODH ELOC FAXC FEM1A GATAD1 GRK3 GTF2H2C H2BC8 HIP1 ICA1L KIAA0232 LIAS LSM3 MELK MFSD2A PAK6
PNRC1 POLM POLR3F RANGAP1 SPCS1 SPIB SRCAP TM4SF5 WDR53

Weak evidence from HITS-CLIP, PMID 24906430 (3):
- MYH9 (myosin heavy chain 9)
- PRKCB (protein kinase C beta)
- PIWIL2 (piwi like RNA-mediated gene silencing 2)

Weak evidence from HITS-CLIP, PMID 27418678 (11):
OLAH, FAM241A, ZNF786, MPPE1, SP2, C17orf75, LRRC58, SON, DNAAF10, MRPS10, DCPH1

Weak evidence from Microarray, PMID 17242205 (59):
- AFP (alpha fetoprotein)
- AGO1 (argonaute RISC component 1)
- AKAP11 (A-kinase anchoring protein 11)
- ANKRD40CL (ANKRD40 C-terminal like)
- ARL13B (ARF like GTPase 13B)
- ATAD2 (ATPase family AAA domain containing 2)
- BRMS1L (BRMS1 like transcriptional repressor)
- BTG3 (BTG anti-proliferation factor 3)
- BTN3A3 (butyrophilin subfamily 3 member A3)
- C9orf40 (chromosome 9 open reading frame 40)
- CABP2 (calcium binding protein 2)
- CD34 (CD34 molecule)
- CDC37L1 (cell division cycle 37 like 1, HSP90 cochaperone)
- CDK5R2 (cyclin dependent kinase 5 regulatory subunit 2)
- CLOCK (clock circadian regulator)
- COMMD6 (COMM domain containing 6)
- CROT (carnitine O-octanoyltransferase)
- DNAJB6 (DnaJ heat shock protein family (Hsp40) member B6)
- DPP9 (dipeptidyl peptidase 9)
- EFCAB14 (EF-hand calcium binding domain 14)
- EIF5A2 (eukaryotic translation initiation factor 5A2)
- ELK3 (ETS transcription factor ELK3)
- GNPDA2 (glucosamine-6-phosphate deaminase 2)
- GPM6A (glycoprotein M6A)
- HSP90B3P (heat shock protein 90 beta family member 3, pseudogene)
- IFIT5 (interferon induced protein with tetratricopeptide repeats 5)
- IFNAR2 (interferon alpha and beta receptor subunit 2)
- IRF9 (interferon regulatory factor 9)
- JPT1 (Jupiter microtubule associated homolog 1)
- KATNAL1 (katanin catalytic subunit A1 like 1)
- KIF23 (kinesin family member 23)
- LIMK1 (LIM domain kinase 1)
- LIN7B (lin-7 cell polarity scaffold B)
- MXI1 (MAX interactor 1, dimerization protein)
- NEFH (neurofilament heavy chain)
- NUBP1 (NUBP iron-sulfur cluster assembly factor 1, cytosolic)
- OPRK1 (opioid receptor kappa 1)
- OR52K1 (olfactory receptor family 52 subfamily K member 1)
- OSTM1 (osteoclastogenesis associated transmembrane protein 1)
- PLS1 (plastin 1)
- PON2 (paraoxonase 2)
- PRRG1 (proline rich and Gla domain 1)
- RORA (RAR related orphan receptor A)
- RUNX1T1 (RUNX1 partner transcriptional co-repressor 1)
- SBSN (suprabasin)
- SHTN1 (shootin 1)
- SMAD9 (SMAD family member 9)
- SPAG1 (sperm associated antigen 1)
- SPATA46 (spermatogenesis associated 46)
- SSX7 (SSX family member 7)
- SUMF1 (sulfatase modifying factor 1)
- SYT4 (synaptotagmin 4)
- TAF6L (TATA-box binding protein associated factor 6 like)
- TBC1D9 (TBC1 domain family member 9)
- THAP6 (THAP domain containing 6)
- TLR2 (toll like receptor 2)
- TMEM245 (transmembrane protein 245)
- TNNI1 (troponin I1, slow skeletal type)
- USP46 (ubiquitin specific peptidase 46)

Weak evidence from PAR-CLIP, HITS-CLIP, PMID 21572407 (4):
ACSL4, ULK1, USP48, CERCAM

Weak evidence from PAR-CLIP, PMID 20371350 (34):
- AGMAT (agmatinase (putative))
- BICD2 (BICD cargo adaptor 2)
- C18orf32 (chromosome 18 open reading frame 32)
- CAV1 (caveolin 1)
- CCDC6 (coiled-coil domain containing 6)
- CCDC71L (coiled-coil domain containing 71 like)
- CEP43 (centrosomal protein 43)
- CKAP2 (cytoskeleton associated protein 2)
- CLIP4 (CAP-Gly domain containing linker protein family member 4)
- COX6B1 (cytochrome c oxidase subunit 6B1)
- DCAF8 (DDB1 and CUL4 associated factor 8)
- DSPP (dentin sialophosphoprotein)
- EIF4A2 (eukaryotic translation initiation factor 4A2)
- F2R (coagulation factor II thrombin receptor)
- GPR137B (G protein-coupled receptor 137B)
- HMGB2 (high mobility group box 2)
- ITGB1 (integrin subunit beta 1)
- KCNB1 (potassium voltage-gated channel subfamily B member 1)
- KDM6B (lysine demethylase 6B)
- LRP12 (LDL receptor related protein 12)
- LRPAP1 (LDL receptor related protein associated protein 1)
- NKIRAS1 (NFKB inhibitor interacting Ras like 1)
- OTUD4 (OTU deubiquitinase 4)
- PRRG4 (proline rich and Gla domain 4)
- RACGAP1 (Rac GTPase activating protein 1)
- RPL17-C18orf32 (RPL17-C18orf32 readthrough)
- RPRD2 (regulation of nuclear pre-mRNA domain containing 2)
- RRAS2 (RAS related 2)
- SESN3 (sestrin 3)
- SNAP47 (synaptosome associated protein 47)
- TSKU (tsukushi, small leucine rich proteoglycan)
- ZBTB37 (zinc finger and BTB domain containing 37)
- ZNF35 (zinc finger protein 35)
- ZNF354B (zinc finger protein 354B)

Weak evidence from PAR-CLIP, PMID 21572407 (68):
ARSJ, CBX1, CLIC4, CSDE1, DIS3L, DNAJC28, DYRK2, EGLN3, EIF2S1, ENPP5, EPHA4, F2RL3, FAM89A, FEM1B, FICD, FJX1, FMNL2, FOXC1, FOXJ2, FRS2, GDF11, GNPTAB, H2BC5, HOXD11, HSPA4L,
ISOC1, LEPROT, LUZP2, MAVS, MCC, MOSMO, PHAF1, PLRG1, POLR3A, PPP6R3, PRKACB, PTPDC1, PVR, RAB10, RAP2C, RGMB, RLIM, RPF2, RRN3, RUFY2, SAMD12, SAMD8, SCD, SH3GLB1, SIK1,
SLC25A44, SLC25A46, SLC5A3, SMOC1, SOCS7, STK11IP, TCF7L2, TMEM100, TMEM200C, TRAPPC2, UBXN2A, WASL, WIPF2, XIAP, YWHAZ, ZNF107, ZNF681, ZNF805

Weak evidence from PAR-CLIP, PMID 22012620 (38):
- PRKAR1A (protein kinase cAMP-dependent type I regulatory subunit alpha)
- FBXL7 (F-box and leucine rich repeat protein 7)
- UNK (unk zinc finger)
- TMEM196 (transmembrane protein 196)
- EXO5 (exonuclease 5)
- RNASEH1 (ribonuclease H1)
- FHDC1 (FH2 domain containing 1)
- HMBOX1 (homeobox containing 1)
- TBL1XR1 (TBL1X/Y related 1)
- CLEC12B (C-type lectin domain family 12 member B)
- SERF1B (small EDRK-rich factor 1B)
- NME6 (NME/NM23 nucleoside diphosphate kinase 6)
- SALL3 (spalt like transcription factor 3)
- ZNF532 (zinc finger protein 532)
- KLF3 (KLF transcription factor 3)
- TNFRSF10B (TNF receptor superfamily member 10b)
- ZMYM1 (zinc finger MYM-type containing 1)
- ZNF93 (zinc finger protein 93)
- TIMM17A (translocase of inner mitochondrial membrane 17A)
- XIRP2 (xin actin binding repeat containing 2)
- TXK (TXK tyrosine kinase)
- ZNF264 (zinc finger protein 264)
- KMT2B (lysine methyltransferase 2B)
- RPS6KA5 (ribosomal protein S6 kinase A5)
- KMT5B (lysine methyltransferase 5B)
- TIPE1 (TNF alpha induced protein 8 like 1)
- TPK1 (thiamin pyrophosphokinase 1)
- TMEM131L (transmembrane 131 like)
- DPYSL2 (dihydropyrimidinase like 2)
- MTPAP (mitochondrial poly(A) polymerase)
- ZNF385A (zinc finger protein 385A)
- SERF1A (small EDRK-rich factor 1A)
- ABHD15 (abhydrolase domain containing 15)
- ADAT2 (adenosine deaminase tRNA specific 2)
- EIF4H (eukaryotic translation initiation factor 4H)
- ELAVL2 (ELAV like RNA binding protein 2)
- SPTLC2 (serine palmitoyltransferase long chain base subunit 2)
- KCNJ8 (potassium inwardly rectifying channel subfamily J member 8)

Weak evidence from PAR-CLIP, PMID 22100165 (18):
- TSR1 (TSR1 ribosome maturation factor)
- PFKFB2 (6-phosphofructo-2-kinase/fructose-2,6-biphosphatase 2)
- LLPH (LLP homolog, long-term synaptic facilitation factor)
- TMEM9B (TMEM9 domain family member B)
- NPNT (nephronectin)
- A1CF (APOBEC1 complementation factor)
- MARCHF4 (membrane associated ring-CH-type finger 4)
- EMC1 (ER membrane protein complex subunit 1)
- CADM2 (cell adhesion molecule 2)
- SLCO5A1 (solute carrier organic anion transporter family member 5A1)
- CEP170 (centrosomal protein 170)
- NRIP3 (nuclear receptor interacting protein 3)
- SORCS2 (sortilin related VPS10 domain containing receptor 2)
- TP53INP1 (tumor protein p53 inducible nuclear protein 1)
- VPS50 (VPS50 subunit of EARP/GARPII complex)
- WNK3 (WNK lysine deficient protein kinase 3)
- ITGA2 (integrin subunit alpha 2)
- SREK1IP1 (SREK1 interacting protein 1)

Weak evidence from PAR-CLIP, PMID 22291592 (1):
- MORC1 (MORC family CW-type zinc finger 1)

Weak evidence from PAR-CLIP, PMID 23446348 (83):
NAGK, QKI, BMP8B, SMAD4, KCNA7, SOCS5, CYCS, DNTTIP2, BCL2L2, SERF2, TMEM242, RBM20, ELK4, FXYD5, PCLAF, ZNF780A, PCBP2, FOXK1, CAVIN1, ACTR2, ZNF682, EPS15L1, ZNF417, MARCHF6, CNKSR3,
PKNOX1, WSB1, MFSD8, MIXL1, FZD9, HYPK, DENND11, NARS1, GRK7, KCNMB1, POLR1B, MORF4L1, ZNF180, KIF6, TNRC6B, PHTF2, CREB1, PDPK1, RESF1, TMEM38A, GINS4, ZC3H12C, NEK8, FNBP1L, LZIC,
HMGB1, MED16, EFCAB11, NACC2, ZNF202, ACVR1B, CENPQ, QSOX1, SP4, TTC9, CRCP, YIPF4, BTF3L4, MFN1, GPR155, RRAGD, AGO3, COX19, TMEM134, CEP72, REST, KLHL36, NUFIP2, CRISPLD2, SLC28A1,
MDM2, DNAJC10, DCTN6, HNRNPR, PRIM1, NR2F6, MED18, ZNF514

Weak evidence from PAR-CLIP, PMID 23592263 (68):
- SPRED1 (sprouty related EVH1 domain containing 1)
- CABLES1 (Cdk5 and Abl enzyme substrate 1)
- PDRG1 (p53 and DNA damage regulated 1)
- TPM4 (tropomyosin 4)
- RPS27A (ribosomal protein S27a)
- ERGIC2 (ERGIC and golgi 2)
- ZFYVE21 (zinc finger FYVE-type containing 21)
- SOX4 (SRY-box transcription factor 4)
- ANKRD33B (ankyrin repeat domain 33B)
- BMP2 (bone morphogenetic protein 2)
- KRT10 (keratin 10)
- ANKRD50 (ankyrin repeat domain 50)
- MYLIP (myosin regulatory light chain interacting protein)
- UGCG (UDP-glucose ceramide glucosyltransferase)
- TRIP10 (thyroid hormone receptor interactor 10)
- ZNF70 (zinc finger protein 70)
- BZW1 (basic leucine zipper and W2 domains 1)
- HMGB3 (high mobility group box 3)
- FOXQ1 (forkhead box Q1)
- NETO2 (neuropilin and tolloid like 2)
- CNOT4 (CCR4-NOT transcription complex subunit 4)
- ATXN7L3B (ataxin 7 like 3B)
- CAPN15 (calpain 15)
- SGMS1 (sphingomyelin synthase 1)
- PITPNA (phosphatidylinositol transfer protein alpha)
- SMIM13 (small integral membrane protein 13)
- PRICKLE4 (prickle planar cell polarity protein 4)
- ICMT (isoprenylcysteine carboxyl methyltransferase)
- ANKH (ANKH inorganic pyrophosphate transport regulator)
- ZFYVE26 (zinc finger FYVE-type containing 26)
- ZDHHC20 (zDHHC palmitoyltransferase 20)
- B2M (beta-2-microglobulin)
- DUSP2 (dual specificity phosphatase 2)
- ZBTB5 (zinc finger and BTB domain containing 5)
- SLC22A23 (solute carrier family 22 member 23)
- FHIP2A (FHF complex subunit HOOK interacting protein 2A)
- SLC30A1 (solute carrier family 30 member 1)
- POFUT3 (protein O-fucosyltransferase 3)
- KLF6 (KLF transcription factor 6)
- COIL (coilin)
- SLC30A7 (solute carrier family 30 member 7)
- PXK (PX domain containing serine/threonine kinase like)
- NFIB (nuclear factor I B)
- ZNF652 (zinc finger protein 652)
- MYO1D (myosin ID)
- MLLT1 (MLLT1 super elongation complex subunit)
- LPAR2 (lysophosphatidic acid receptor 2)
- BBX (BBX high mobility group box domain containing)
- GPR157 (G protein-coupled receptor 157)
- BTG2 (BTG anti-proliferation factor 2)
- BSCL2 (BSCL2 lipid droplet biogenesis associated, seipin)
- CSNK1A1 (casein kinase 1 alpha 1)
- PDGFB (platelet derived growth factor subunit B)
- CHSY1 (chondroitin sulfate synthase 1)
- TFAM (transcription factor A, mitochondrial)
- F3 (coagulation factor III, tissue factor)
- ZFYVE9 (zinc finger FYVE-type containing 9)
- PTP4A1 (protein tyrosine phosphatase 4A1)
- NIN (ninein)
- HSPA8 (heat shock protein family A (Hsp70) member 8)
- PTGFRN (prostaglandin F2 receptor inhibitor)
- SEMA7A (semaphorin 7A (JohnMiltonHagen blood group))
- KIAA0513 (KIAA0513)
- ADAR (adenosine deaminase RNA specific)
- WAC (WW domain containing adaptor with coiled-coil)
- AKR7A2 (aldo-keto reductase family 7 member A2)
- SGPL1 (sphingosine-1-phosphate lyase 1)
- SHOC2 (SHOC2 leucine rich repeat scaffold protein)

Weak evidence from PAR-CLIP, PMID 24398324 (10):
- PPP1R15B (protein phosphatase 1 regulatory subunit 15B)
- MAPRE3 (microtubule associated protein RP/EB family member 3)
- TRIM37 (tripartite motif containing 37)
- LAMTOR1 (late endosomal/lysosomal adaptor, MAPK and MTOR activator 1)
- SKIL (SKI like proto-oncogene)
- ACER2 (alkaline ceramidase 2)
- C3orf38 (chromosome 3 open reading frame 38)
- DNAJB9 (DnaJ heat shock protein family (Hsp40) member B9)
- GATA6 (GATA binding protein 6)
- MAP7 (microtubule associated protein 7)

Weak evidence from PAR-CLIP, PMID 26701625 (8):
TRIM41, RAB3IP, NBL1, EREG, SYNJ2BP, DCBLD2, MICOS10-NBL1, GPR183

Weak evidence from PAR-CLIP, PMID 27292025 (8):
- DSTYK (dual serine/threonine and tyrosine protein kinase)
- ISY1 (ISY1 spliceosome associated protein)
- KPNA6 (karyopherin subunit alpha 6)
- NR3C1 (nuclear receptor subfamily 3 group C member 1)
- PMAIP1 (phorbol-12-myristate-13-acetate-induced protein 1)
- SESN1 (sestrin 1)
- SLC12A6 (solute carrier family 12 member 6)
- TRIM65 (tripartite motif containing 65)

Weak evidence from qRT-PCR, PMID 24955218 (3):
- FAS (Fas cell surface death receptor)
- MYC (MYC proto-oncogene, bHLH transcription factor)
- TP53 (tumor protein p53)

microRNA: hsa-miR-106b-5p
